A KEGG ortholog group

[Functional classification]
KEGG Orthology (KO) > Brite Hierarchies > Protein families: metabolism > Glycosyltransferases
Enzymes > 2. Transferases > 2.4  Glycosyltransferases > 2.4.1  Hexosyltransferases > 2.4.1.183  this ortholog
Glycosyltransferases > Polysaccharide > Structural polysaccharide

The ortholog described above: alpha-1,3-glucan synthase
KEGG ortholog K00749
EC: 2.4.1.183

[Genes in model organisms]
Schizosaccharomyces pombe (fission yeast): ags1, mok14, mok13, mok12, mok11

[Cross-references]
CAZy: GT5

[References]
Vos A et al. Role of the synthase domain of Ags1p in cell wall alpha-glucan biosynthesis in fission yeast. J Biol Chem 282:18969-79 (2007) doi:10.1074/jbc.M605147200
